7beta-hydroxysteroid:NADP+ 7-oxidoreductase
KEGG reaction R03753

Equation
7beta-Hydroxysteroid + NADP+ <=> 7-Oxosteroid + NADPH + H+

Compounds
NADPH (C00005, C21H30N7O17P3)
NADP+ (C00006, C21H29N7O17P3)
H+ (C00080, H)
7-Oxosteroid (C01881, C19H30O)
7beta-Hydroxysteroid (C02956, C19H32O)

Substrate-product pairs
NADPH / NADP+ (RC00001)
7-Oxosteroid / 7beta-Hydroxysteroid (RC00154)

Enzymes
7beta-hydroxysteroid dehydrogenase (NADP+) (EC 1.1.1.201)

Comment
general reaction

Cross-references
RHEA: 20236
